TOX2 (TOX high mobility group box family member 2)
Homo sapiens, CollecTRI

Content: signed transcription factor to target gene interactions collected from curated and text-mined resources

Activated targets (3):
- IL15 (interleukin 15): GOA; PMID 25352127
- ETS1 (ETS proto-oncogene 1, transcription factor): GOA; PMID 25352127
- TBX21 (T-box transcription factor 21): GOA, SIGNOR; PMID 25352127
